Possible Homo sapiens genes, matched automatically to the figure's text: NBL1, ARHGEF12, NOS1, NOS2, NOS3, ADH5

Caption: A model for the synthesis and decomposition of nitric oxide. NO is synthesized mainly through a nitrate/nitrite-dependent reduction pathway or through an NO synthase (NOS)-mediated oxidative pathway. NO is decomposed mainly by interacting with oxygen, ROS or GSH. NR; NO-forming nitrite reductase (NOFNiR); mitochondrial nitrite reductase electron transport chain (mETC); polyamines (PAs); GSNO reductase (GSNOR)
Paper: Nitric Oxide Regulates Seed Germination by Integrating Multiple Signalling Pathways. Yue Zhang, et al. Int J Mol Sci. 2023 May;24(10). PMC10219172, F1
Pathway figure: Model for the synthesis and decomposition of nitric oxide
